Organism: Homo sapiens

Ligands in cell-cell communication lists:
1. AGT (Angiotensinogen): listed by NicheNet v1; predicted
2. APLN (Apelin): listed by NicheNet v1; predicted
3. AVP (Vasopressin-neurophysin 2-copeptin): listed by NicheNet v1; predicted
4. C5 (Complement C5): listed by NicheNet v1; predicted
5. CCK (Cholecystokinin): listed by NicheNet v1; predicted
6. CCL19 (C-C motif chemokine 19): listed by NicheNet v1; predicted
7. CCL20 (C-C motif chemokine 20): listed by NicheNet v1; predicted
8. CCL21 (C-C motif chemokine 21): listed by NicheNet v1; predicted
9. CCL25 (C-C motif chemokine 25): listed by NicheNet v1; predicted
10. CCL27 (C-C motif chemokine 27): listed by NicheNet v1; predicted
11. CCL28 (C-C motif chemokine 28): listed by NicheNet v1; predicted
12. CCL5 (C-C motif chemokine 5): listed by NicheNet v1; predicted
13. CORT (Cortistatin): listed by NicheNet v1; predicted
14. CXCL10 (C-X-C motif chemokine 10): listed by NicheNet v1; predicted
15. CXCL11 (C-X-C motif chemokine 11): listed by NicheNet v1; predicted
16. CXCL12 (Stromal cell-derived factor 1): listed by NicheNet v1; predicted
17. CXCL13 (C-X-C motif chemokine 13): listed by NicheNet v1; predicted
18. CXCL16 (C-X-C motif chemokine 16): listed by NicheNet v1; predicted
19. CXCL2 (C-X-C motif chemokine 2): listed by NicheNet v1; predicted
20. CXCL3 (C-X-C motif chemokine 3): listed by NicheNet v1; predicted
21. CXCL5 (C-X-C motif chemokine 5): listed by NicheNet v1; predicted
22. CXCL6 (C-X-C motif chemokine 6): listed by NicheNet v1; predicted
23. CXCL9 (C-X-C motif chemokine 9): listed by NicheNet v1; predicted
24. EDN1 (Endothelin-1): listed by NicheNet v1; predicted
25. EDN2 (Endothelin-2): listed by NicheNet v1; predicted
26. EDN3 (Endothelin-3): listed by NicheNet v1; predicted
27. ENPP2 (Autotaxin): listed by Pavlicev 2017
28. F2 (Prothrombin): listed by NicheNet v1; predicted
29. GAL (Galanin peptides): listed by NicheNet v1; predicted
30. GAST (Gastrin): listed by NicheNet v1; predicted
31. GCG (Pro-glucagon): listed by NicheNet v1; predicted
32. GHRL (Appetite-regulating hormone): listed by NicheNet v1; predicted
33. GNRH1 (Progonadoliberin-1): listed by NicheNet v1; predicted
34. GRP (Gastrin-releasing peptide): listed by NicheNet v1; predicted
35. HCRT (Hypocretin neuropeptide precursor): listed by NicheNet v1; predicted
36. INSL5 (Insulin-like peptide INSL5): listed by NicheNet v1; predicted
37. LysoPA(16:0/0:0): listed by MetaLinksDB; metabolite binding; score 521
38. LysoPA(18:1(9Z)/0:0): listed by MetaLinksDB; metabolite activation
39. NMB (Neuromedin-B): listed by NicheNet v1; predicted
40. NPFF (Pro-FMRFamide-related neuropeptide FF): listed by NicheNet v1; predicted
41. NPY (Pro-neuropeptide Y): listed by NicheNet v1; predicted
42. NTS (Neurotensin/neuromedin N): listed by NicheNet v1; predicted
43. OXT (Oxytocin-neurophysin 1 proprotein): listed by NicheNet v1; predicted
44. PDYN (Proenkephalin-B): listed by NicheNet v1; predicted
45. PENK (Proenkephalin-A): listed by NicheNet v1; predicted
46. PF4 (Platelet factor 4): listed by NicheNet v1; predicted
47. PMCH (Pro-MCH): listed by NicheNet v1; predicted
48. PNOC (Prepronociceptin): listed by NicheNet v1; predicted
49. POMC (Pro-opiomelanocortin): listed by NicheNet v1; predicted
50. PPBP (Platelet basic protein): listed by NicheNet v1; predicted
51. PPY (Pancreatic polypeptide prohormone): listed by NicheNet v1; predicted
52. PROK1 (Prokineticin-1): listed by NicheNet v1; predicted
53. PYY (Peptide YY): listed by NicheNet v1; predicted
54. QRFP (Orexigenic neuropeptide QRFP): listed by NicheNet v1; predicted
55. RLN3 (Relaxin-3): listed by NicheNet v1; predicted
56. SAA1 (Serum amyloid A-1 protein): listed by NicheNet v1; predicted
57. SST (Somatostatin): listed by NicheNet v1; predicted
58. TRH (Pro-thyrotropin-releasing hormone): listed by NicheNet v1; predicted
59. UTS2 (Urotensin-2): listed by NicheNet v1; predicted
60. UTS2B (Urotensin-2B): listed by NicheNet v1; predicted
61. XCL1 (Lymphotactin): listed by NicheNet v1; predicted
62. XCL2 (Cytokine SCM-1 beta): listed by NicheNet v1; predicted

Receptor: LPAR5
Protein name: Lysophosphatidic acid receptor 5